# Glycerol-3-phosphate dehydrogenase [NAD+], cytoplasmic (gene GPD1, UniProt Q5EA88, BMDBP00931) (part 3 of 47)

Organism: Bos taurus

## Pathways
Cardiolipin Biosynthesis CL(16:0/22:6(4Z,7Z,10Z,13Z,16Z,19Z)/22:5(4Z,7Z,10Z,13Z,16Z)/22:5(7Z,10Z,13Z,16Z,19Z)) (SMP0077672); Cardiolipin Biosynthesis CL(16:0/22:6(4Z,7Z,10Z,13Z,16Z,19Z)/22:5(4Z,7Z,10Z,13Z,16Z)/22:6(4Z,7Z,10Z,13Z,16Z,19Z)) (SMP0077673); Cardiolipin Biosynthesis CL(16:0/22:6(4Z,7Z,10Z,13Z,16Z,19Z)/22:5(7Z,10Z,13Z,16Z,19Z)/16:0) (SMP0077674); Cardiolipin Biosynthesis CL(16:0/22:6(4Z,7Z,10Z,13Z,16Z,19Z)/22:5(7Z,10Z,13Z,16Z,19Z)/22:5(4Z,7Z,10Z,13Z,16Z)) (SMP0077675); Cardiolipin Biosynthesis CL(16:0/22:6(4Z,7Z,10Z,13Z,16Z,19Z)/22:5(7Z,10Z,13Z,16Z,19Z)/22:5(7Z,10Z,13Z,16Z,19Z)) (SMP0077676); Cardiolipin Biosynthesis CL(16:0/22:6(4Z,7Z,10Z,13Z,16Z,19Z)/22:5(7Z,10Z,13Z,16Z,19Z)/22:6(4Z,7Z,10Z,13Z,16Z,19Z)) (SMP0077677); Cardiolipin Biosynthesis CL(16:0/22:6(4Z,7Z,10Z,13Z,16Z,19Z)/22:6(4Z,7Z,10Z,13Z,16Z,19Z)/16:0) (SMP0077678); Cardiolipin Biosynthesis CL(16:0/22:6(4Z,7Z,10Z,13Z,16Z,19Z)/22:6(4Z,7Z,10Z,13Z,16Z,19Z)/16:1(9Z)) (SMP0077679); Cardiolipin Biosynthesis CL(16:0/22:6(4Z,7Z,10Z,13Z,16Z,19Z)/22:6(4Z,7Z,10Z,13Z,16Z,19Z)/18:0) (SMP0077680); Cardiolipin Biosynthesis CL(16:0/22:6(4Z,7Z,10Z,13Z,16Z,19Z)/22:6(4Z,7Z,10Z,13Z,16Z,19Z)/18:1(11Z)) (SMP0077681); Cardiolipin Biosynthesis CL(16:0/22:6(4Z,7Z,10Z,13Z,16Z,19Z)/22:6(4Z,7Z,10Z,13Z,16Z,19Z)/18:1(9Z)) (SMP0077682); Cardiolipin Biosynthesis CL(16:0/22:6(4Z,7Z,10Z,13Z,16Z,19Z)/22:6(4Z,7Z,10Z,13Z,16Z,19Z)/18:2(9Z,12Z)) (SMP0077683); Cardiolipin Biosynthesis CL(16:0/22:6(4Z,7Z,10Z,13Z,16Z,19Z)/22:6(4Z,7Z,10Z,13Z,16Z,19Z)/20:4(5Z,8Z,11Z,14Z)) (SMP0077684); Cardiolipin Biosynthesis CL(16:0/22:6(4Z,7Z,10Z,13Z,16Z,19Z)/22:6(4Z,7Z,10Z,13Z,16Z,19Z)/22:5(4Z,7Z,10Z,13Z,16Z)) (SMP0077685); Cardiolipin Biosynthesis CL(16:0/22:6(4Z,7Z,10Z,13Z,16Z,19Z)/22:6(4Z,7Z,10Z,13Z,16Z,19Z)/22:5(7Z,10Z,13Z,16Z,19Z)) (SMP0077686); Cardiolipin Biosynthesis CL(16:0/22:6(4Z,7Z,10Z,13Z,16Z,19Z)/22:6(4Z,7Z,10Z,13Z,16Z,19Z)/22:6(4Z,7Z,10Z,13Z,16Z,19Z)) (SMP0077687); Cardiolipin Biosynthesis CL(16:1(9Z)/16:0/16:1(9Z)/16:0) (SMP0077688); Cardiolipin Biosynthesis CL(16:1(9Z)/16:0/16:1(9Z)/16:1(9Z)) (SMP0077689); Cardiolipin Biosynthesis CL(16:1(9Z)/16:0/16:1(9Z)/18:0) (SMP0077690); Cardiolipin Biosynthesis CL(16:1(9Z)/16:0/16:1(9Z)/18:1(11Z)) (SMP0077691); Cardiolipin Biosynthesis CL(16:1(9Z)/16:0/16:1(9Z)/18:1(9Z)) (SMP0077692); Cardiolipin Biosynthesis CL(16:1(9Z)/16:0/16:1(9Z)/18:2(9Z,12Z)) (SMP0077693); Cardiolipin Biosynthesis CL(16:1(9Z)/16:0/16:1(9Z)/20:4(5Z,8Z,11Z,14Z)) (SMP0077694); Cardiolipin Biosynthesis CL(16:1(9Z)/16:0/16:1(9Z)/22:5(4Z,7Z,10Z,13Z,16Z)) (SMP0077695); Cardiolipin Biosynthesis CL(16:1(9Z)/16:0/16:1(9Z)/22:5(7Z,10Z,13Z,16Z,19Z)) (SMP0077696); Cardiolipin Biosynthesis CL(16:1(9Z)/16:0/16:1(9Z)/22:6(4Z,7Z,10Z,13Z,16Z,19Z)) (SMP0077697); Cardiolipin Biosynthesis CL(16:1(9Z)/16:0/18:1(11Z)/16:0) (SMP0077698); Cardiolipin Biosynthesis CL(16:1(9Z)/16:0/18:1(11Z)/16:1(9Z)) (SMP0077699); Cardiolipin Biosynthesis CL(16:1(9Z)/16:0/18:1(11Z)/18:1(11Z)) (SMP0077700); Cardiolipin Biosynthesis CL(16:1(9Z)/16:0/18:1(11Z)/18:1(9Z)) (SMP0077701); Cardiolipin Biosynthesis CL(16:1(9Z)/16:0/18:1(9Z)/16:0) (SMP0077702); Cardiolipin Biosynthesis CL(16:1(9Z)/16:0/18:1(9Z)/16:1(9Z)) (SMP0077703); Cardiolipin Biosynthesis CL(16:1(9Z)/16:0/18:1(9Z)/18:1(11Z)) (SMP0077704); Cardiolipin Biosynthesis CL(16:1(9Z)/16:0/18:1(9Z)/18:1(9Z)) (SMP0077705); Cardiolipin Biosynthesis CL(16:1(9Z)/16:0/18:2(9Z,12Z)/16:0) (SMP0077706); Cardiolipin Biosynthesis CL(16:1(9Z)/16:0/18:2(9Z,12Z)/16:1(9Z)) (SMP0077707); Cardiolipin Biosynthesis CL(16:1(9Z)/16:0/18:2(9Z,12Z)/18:2(9Z,12Z)) (SMP0077708); Cardiolipin Biosynthesis CL(16:1(9Z)/16:0/20:4(5Z,8Z,11Z,14Z)/16:0) (SMP0077709); Cardiolipin Biosynthesis CL(16:1(9Z)/16:0/20:4(5Z,8Z,11Z,14Z)/16:1(9Z)) (SMP0077710); Cardiolipin Biosynthesis CL(16:1(9Z)/16:0/20:4(5Z,8Z,11Z,14Z)/20:4(5Z,8Z,11Z,14Z)) (SMP0077711); Cardiolipin Biosynthesis CL(16:1(9Z)/16:0/22:5(4Z,7Z,10Z,13Z,16Z)/16:0) (SMP0077712); Cardiolipin Biosynthesis CL(16:1(9Z)/16:0/22:5(4Z,7Z,10Z,13Z,16Z)/16:1(9Z)) (SMP0077713); Cardiolipin Biosynthesis CL(16:1(9Z)/16:0/22:5(4Z,7Z,10Z,13Z,16Z)/22:5(4Z,7Z,10Z,13Z,16Z)) (SMP0077714); Cardiolipin Biosynthesis CL(16:1(9Z)/16:0/22:5(4Z,7Z,10Z,13Z,16Z)/22:5(7Z,10Z,13Z,16Z,19Z)) (SMP0077715); Cardiolipin Biosynthesis CL(16:1(9Z)/16:0/22:5(7Z,10Z,13Z,16Z,19Z)/16:0) (SMP0077716); Cardiolipin Biosynthesis CL(16:1(9Z)/16:0/22:5(7Z,10Z,13Z,16Z,19Z)/16:1(9Z)) (SMP0077717); Cardiolipin Biosynthesis CL(16:1(9Z)/16:0/22:5(7Z,10Z,13Z,16Z,19Z)/22:5(4Z,7Z,10Z,13Z,16Z)) (SMP0077718); Cardiolipin Biosynthesis CL(16:1(9Z)/16:0/22:5(7Z,10Z,13Z,16Z,19Z)/22:5(7Z,10Z,13Z,16Z,19Z)) (SMP0077719); Cardiolipin Biosynthesis CL(16:1(9Z)/16:0/22:6(4Z,7Z,10Z,13Z,16Z,19Z)/16:0) (SMP0077720); Cardiolipin Biosynthesis CL(16:1(9Z)/16:0/22:6(4Z,7Z,10Z,13Z,16Z,19Z)/16:1(9Z)) (SMP0077721); Cardiolipin Biosynthesis CL(16:1(9Z)/16:0/22:6(4Z,7Z,10Z,13Z,16Z,19Z)/22:6(4Z,7Z,10Z,13Z,16Z,19Z)) (SMP0077722); Cardiolipin Biosynthesis CL(16:1(9Z)/16:1(9Z)/16:1(9Z)/16:1(9Z)) (SMP0077723); Cardiolipin Biosynthesis CL(16:1(9Z)/16:1(9Z)/16:1(9Z)/18:1(11Z)) (SMP0077724); Cardiolipin Biosynthesis CL(16:1(9Z)/16:1(9Z)/16:1(9Z)/18:1(9Z)) (SMP0077725); Cardiolipin Biosynthesis CL(16:1(9Z)/16:1(9Z)/16:1(9Z)/18:2(9Z,12Z)) (SMP0077726); Cardiolipin Biosynthesis CL(16:1(9Z)/16:1(9Z)/16:1(9Z)/20:4(5Z,8Z,11Z,14Z)) (SMP0077727); Cardiolipin Biosynthesis CL(16:1(9Z)/16:1(9Z)/16:1(9Z)/22:5(4Z,7Z,10Z,13Z,16Z)) (SMP0077728); Cardiolipin Biosynthesis CL(16:1(9Z)/16:1(9Z)/16:1(9Z)/22:5(7Z,10Z,13Z,16Z,19Z)) (SMP0077729); Cardiolipin Biosynthesis CL(16:1(9Z)/16:1(9Z)/16:1(9Z)/22:6(4Z,7Z,10Z,13Z,16Z,19Z)) (SMP0077730); Cardiolipin Biosynthesis CL(16:1(9Z)/16:1(9Z)/18:1(11Z)/16:0) (SMP0077731); Cardiolipin Biosynthesis CL(16:1(9Z)/16:1(9Z)/18:1(11Z)/16:1(9Z)) (SMP0077732); Cardiolipin Biosynthesis CL(16:1(9Z)/16:1(9Z)/18:1(11Z)/18:0) (SMP0077733); Cardiolipin Biosynthesis CL(16:1(9Z)/16:1(9Z)/18:1(11Z)/18:1(11Z)) (SMP0077734); Cardiolipin Biosynthesis CL(16:1(9Z)/16:1(9Z)/18:1(11Z)/18:1(9Z)) (SMP0077735); Cardiolipin Biosynthesis CL(16:1(9Z)/16:1(9Z)/18:1(11Z)/18:2(9Z,12Z)) (SMP0077736); Cardiolipin Biosynthesis CL(16:1(9Z)/16:1(9Z)/18:1(11Z)/20:4(5Z,8Z,11Z,14Z)) (SMP0077737); Cardiolipin Biosynthesis CL(16:1(9Z)/16:1(9Z)/18:1(11Z)/22:5(4Z,7Z,10Z,13Z,16Z)) (SMP0077738); Cardiolipin Biosynthesis CL(16:1(9Z)/16:1(9Z)/18:1(11Z)/22:5(7Z,10Z,13Z,16Z,19Z)) (SMP0077739); Cardiolipin Biosynthesis CL(16:1(9Z)/16:1(9Z)/18:1(11Z)/22:6(4Z,7Z,10Z,13Z,16Z,19Z)) (SMP0077740); Cardiolipin Biosynthesis CL(16:1(9Z)/16:1(9Z)/18:1(9Z)/16:0) (SMP0077741); Cardiolipin Biosynthesis CL(16:1(9Z)/16:1(9Z)/18:1(9Z)/16:1(9Z)) (SMP0077742); Cardiolipin Biosynthesis CL(16:1(9Z)/16:1(9Z)/18:1(9Z)/18:0) (SMP0077743); Cardiolipin Biosynthesis CL(16:1(9Z)/16:1(9Z)/18:1(9Z)/18:1(11Z)) (SMP0077744); Cardiolipin Biosynthesis CL(16:1(9Z)/16:1(9Z)/18:1(9Z)/18:1(9Z)) (SMP0077745); Cardiolipin Biosynthesis CL(16:1(9Z)/16:1(9Z)/18:1(9Z)/18:2(9Z,12Z)) (SMP0077746); Cardiolipin Biosynthesis CL(16:1(9Z)/16:1(9Z)/18:1(9Z)/20:4(5Z,8Z,11Z,14Z)) (SMP0077747); Cardiolipin Biosynthesis CL(16:1(9Z)/16:1(9Z)/18:1(9Z)/22:5(4Z,7Z,10Z,13Z,16Z)) (SMP0077748); Cardiolipin Biosynthesis CL(16:1(9Z)/16:1(9Z)/18:1(9Z)/22:5(7Z,10Z,13Z,16Z,19Z)) (SMP0077749); Cardiolipin Biosynthesis CL(16:1(9Z)/16:1(9Z)/18:1(9Z)/22:6(4Z,7Z,10Z,13Z,16Z,19Z)) (SMP0077750); Cardiolipin Biosynthesis CL(16:1(9Z)/16:1(9Z)/18:2(9Z,12Z)/16:0) (SMP0077751); Cardiolipin Biosynthesis CL(16:1(9Z)/16:1(9Z)/18:2(9Z,12Z)/16:1(9Z)) (SMP0077752); Cardiolipin Biosynthesis CL(16:1(9Z)/16:1(9Z)/18:2(9Z,12Z)/18:0) (SMP0077753); Cardiolipin Biosynthesis CL(16:1(9Z)/16:1(9Z)/18:2(9Z,12Z)/18:1(11Z)) (SMP0077754); Cardiolipin Biosynthesis CL(16:1(9Z)/16:1(9Z)/18:2(9Z,12Z)/18:1(9Z)) (SMP0077755); Cardiolipin Biosynthesis CL(16:1(9Z)/16:1(9Z)/18:2(9Z,12Z)/18:2(9Z,12Z)) (SMP0077756); Cardiolipin Biosynthesis CL(16:1(9Z)/16:1(9Z)/18:2(9Z,12Z)/20:4(5Z,8Z,11Z,14Z)) (SMP0077757); Cardiolipin Biosynthesis CL(16:1(9Z)/16:1(9Z)/18:2(9Z,12Z)/22:5(4Z,7Z,10Z,13Z,16Z)) (SMP0077758); Cardiolipin Biosynthesis CL(16:1(9Z)/16:1(9Z)/18:2(9Z,12Z)/22:5(7Z,10Z,13Z,16Z,19Z)) (SMP0077759); Cardiolipin Biosynthesis CL(16:1(9Z)/16:1(9Z)/18:2(9Z,12Z)/22:6(4Z,7Z,10Z,13Z,16Z,19Z)) (SMP0077760); Cardiolipin Biosynthesis CL(16:1(9Z)/16:1(9Z)/20:4(5Z,8Z,11Z,14Z)/16:0) (SMP0077761); Cardiolipin Biosynthesis CL(16:1(9Z)/16:1(9Z)/20:4(5Z,8Z,11Z,14Z)/16:1(9Z)) (SMP0077762); Cardiolipin Biosynthesis CL(16:1(9Z)/16:1(9Z)/20:4(5Z,8Z,11Z,14Z)/18:0) (SMP0077763); Cardiolipin Biosynthesis CL(16:1(9Z)/16:1(9Z)/20:4(5Z,8Z,11Z,14Z)/18:1(11Z)) (SMP0077764); Cardiolipin Biosynthesis CL(16:1(9Z)/16:1(9Z)/20:4(5Z,8Z,11Z,14Z)/18:1(9Z)) (SMP0077765); Cardiolipin Biosynthesis CL(16:1(9Z)/16:1(9Z)/20:4(5Z,8Z,11Z,14Z)/18:2(9Z,12Z)) (SMP0077766); Cardiolipin Biosynthesis CL(16:1(9Z)/16:1(9Z)/20:4(5Z,8Z,11Z,14Z)/20:4(5Z,8Z,11Z,14Z)) (SMP0077767); Cardiolipin Biosynthesis CL(16:1(9Z)/16:1(9Z)/20:4(5Z,8Z,11Z,14Z)/22:5(4Z,7Z,10Z,13Z,16Z)) (SMP0077768); Cardiolipin Biosynthesis CL(16:1(9Z)/16:1(9Z)/20:4(5Z,8Z,11Z,14Z)/22:5(7Z,10Z,13Z,16Z,19Z)) (SMP0077769); Cardiolipin Biosynthesis CL(16:1(9Z)/16:1(9Z)/20:4(5Z,8Z,11Z,14Z)/22:6(4Z,7Z,10Z,13Z,16Z,19Z)) (SMP0077770); Cardiolipin Biosynthesis CL(16:1(9Z)/16:1(9Z)/22:5(4Z,7Z,10Z,13Z,16Z)/16:0) (SMP0077771); Cardiolipin Biosynthesis CL(16:1(9Z)/16:1(9Z)/22:5(4Z,7Z,10Z,13Z,16Z)/16:1(9Z)) (SMP0077772); Cardiolipin Biosynthesis CL(16:1(9Z)/16:1(9Z)/22:5(4Z,7Z,10Z,13Z,16Z)/18:0) (SMP0077773); Cardiolipin Biosynthesis CL(16:1(9Z)/16:1(9Z)/22:5(4Z,7Z,10Z,13Z,16Z)/18:1(11Z)) (SMP0077774); Cardiolipin Biosynthesis CL(16:1(9Z)/16:1(9Z)/22:5(4Z,7Z,10Z,13Z,16Z)/18:1(9Z)) (SMP0077775); Cardiolipin Biosynthesis CL(16:1(9Z)/16:1(9Z)/22:5(4Z,7Z,10Z,13Z,16Z)/18:2(9Z,12Z)) (SMP0077776); Cardiolipin Biosynthesis CL(16:1(9Z)/16:1(9Z)/22:5(4Z,7Z,10Z,13Z,16Z)/20:4(5Z,8Z,11Z,14Z)) (SMP0077777); Cardiolipin Biosynthesis CL(16:1(9Z)/16:1(9Z)/22:5(4Z,7Z,10Z,13Z,16Z)/22:5(4Z,7Z,10Z,13Z,16Z)) (SMP0077778); Cardiolipin Biosynthesis CL(16:1(9Z)/16:1(9Z)/22:5(4Z,7Z,10Z,13Z,16Z)/22:5(7Z,10Z,13Z,16Z,19Z)) (SMP0077779); Cardiolipin Biosynthesis CL(16:1(9Z)/16:1(9Z)/22:5(4Z,7Z,10Z,13Z,16Z)/22:6(4Z,7Z,10Z,13Z,16Z,19Z)) (SMP0077780); Cardiolipin Biosynthesis CL(16:1(9Z)/16:1(9Z)/22:5(7Z,10Z,13Z,16Z,19Z)/16:0) (SMP0077781); Cardiolipin Biosynthesis CL(16:1(9Z)/16:1(9Z)/22:5(7Z,10Z,13Z,16Z,19Z)/16:1(9Z)) (SMP0077782); Cardiolipin Biosynthesis CL(16:1(9Z)/16:1(9Z)/22:5(7Z,10Z,13Z,16Z,19Z)/18:0) (SMP0077783); Cardiolipin Biosynthesis CL(16:1(9Z)/16:1(9Z)/22:5(7Z,10Z,13Z,16Z,19Z)/18:1(11Z)) (SMP0077784); Cardiolipin Biosynthesis CL(16:1(9Z)/16:1(9Z)/22:5(7Z,10Z,13Z,16Z,19Z)/18:1(9Z)) (SMP0077785); Cardiolipin Biosynthesis CL(16:1(9Z)/16:1(9Z)/22:5(7Z,10Z,13Z,16Z,19Z)/18:2(9Z,12Z)) (SMP0077786); Cardiolipin Biosynthesis CL(16:1(9Z)/16:1(9Z)/22:5(7Z,10Z,13Z,16Z,19Z)/20:4(5Z,8Z,11Z,14Z)) (SMP0077787); Cardiolipin Biosynthesis CL(16:1(9Z)/16:1(9Z)/22:5(7Z,10Z,13Z,16Z,19Z)/22:5(4Z,7Z,10Z,13Z,16Z)) (SMP0077788); Cardiolipin Biosynthesis CL(16:1(9Z)/16:1(9Z)/22:5(7Z,10Z,13Z,16Z,19Z)/22:5(7Z,10Z,13Z,16Z,19Z)) (SMP0077789); Cardiolipin Biosynthesis CL(16:1(9Z)/16:1(9Z)/22:5(7Z,10Z,13Z,16Z,19Z)/22:6(4Z,7Z,10Z,13Z,16Z,19Z)) (SMP0077790); Cardiolipin Biosynthesis CL(16:1(9Z)/16:1(9Z)/22:6(4Z,7Z,10Z,13Z,16Z,19Z)/16:0) (SMP0077791); Cardiolipin Biosynthesis CL(16:1(9Z)/16:1(9Z)/22:6(4Z,7Z,10Z,13Z,16Z,19Z)/16:1(9Z)) (SMP0077792); Cardiolipin Biosynthesis CL(16:1(9Z)/16:1(9Z)/22:6(4Z,7Z,10Z,13Z,16Z,19Z)/18:0) (SMP0077793); Cardiolipin Biosynthesis CL(16:1(9Z)/16:1(9Z)/22:6(4Z,7Z,10Z,13Z,16Z,19Z)/18:1(11Z)) (SMP0077794); Cardiolipin Biosynthesis CL(16:1(9Z)/16:1(9Z)/22:6(4Z,7Z,10Z,13Z,16Z,19Z)/18:1(9Z)) (SMP0077795); Cardiolipin Biosynthesis CL(16:1(9Z)/16:1(9Z)/22:6(4Z,7Z,10Z,13Z,16Z,19Z)/18:2(9Z,12Z)) (SMP0077796); Cardiolipin Biosynthesis CL(16:1(9Z)/16:1(9Z)/22:6(4Z,7Z,10Z,13Z,16Z,19Z)/20:4(5Z,8Z,11Z,14Z)) (SMP0077797); Cardiolipin Biosynthesis CL(16:1(9Z)/16:1(9Z)/22:6(4Z,7Z,10Z,13Z,16Z,19Z)/22:5(4Z,7Z,10Z,13Z,16Z)) (SMP0077798); Cardiolipin Biosynthesis CL(16:1(9Z)/16:1(9Z)/22:6(4Z,7Z,10Z,13Z,16Z,19Z)/22:5(7Z,10Z,13Z,16Z,19Z)) (SMP0077799); Cardiolipin Biosynthesis CL(16:1(9Z)/16:1(9Z)/22:6(4Z,7Z,10Z,13Z,16Z,19Z)/22:6(4Z,7Z,10Z,13Z,16Z,19Z)) (SMP0077800); Cardiolipin Biosynthesis CL(16:1(9Z)/18:0/16:1(9Z)/16:1(9Z)) (SMP0077801); Cardiolipin Biosynthesis CL(16:1(9Z)/18:0/16:1(9Z)/18:0) (SMP0077802); Cardiolipin Biosynthesis CL(16:1(9Z)/18:0/16:1(9Z)/18:1(11Z)) (SMP0077803); Cardiolipin Biosynthesis CL(16:1(9Z)/18:0/16:1(9Z)/18:1(9Z)) (SMP0077804); Cardiolipin Biosynthesis CL(16:1(9Z)/18:0/16:1(9Z)/18:2(9Z,12Z)) (SMP0077805); Cardiolipin Biosynthesis CL(16:1(9Z)/18:0/16:1(9Z)/20:4(5Z,8Z,11Z,14Z)) (SMP0077806); Cardiolipin Biosynthesis CL(16:1(9Z)/18:0/16:1(9Z)/22:5(4Z,7Z,10Z,13Z,16Z)) (SMP0077807); Cardiolipin Biosynthesis CL(16:1(9Z)/18:0/16:1(9Z)/22:5(7Z,10Z,13Z,16Z,19Z)) (SMP0077808); Cardiolipin Biosynthesis CL(16:1(9Z)/18:0/16:1(9Z)/22:6(4Z,7Z,10Z,13Z,16Z,19Z)) (SMP0077809); Cardiolipin Biosynthesis CL(16:1(9Z)/18:0/18:1(11Z)/16:1(9Z)) (SMP0077810); Cardiolipin Biosynthesis CL(16:1(9Z)/18:0/18:1(11Z)/18:0) (SMP0077811); Cardiolipin Biosynthesis CL(16:1(9Z)/18:0/18:1(11Z)/18:1(11Z)) (SMP0077812); Cardiolipin Biosynthesis CL(16:1(9Z)/18:0/18:1(11Z)/18:1(9Z)) (SMP0077813); Cardiolipin Biosynthesis CL(16:1(9Z)/18:0/18:1(9Z)/16:1(9Z)) (SMP0077814); Cardiolipin Biosynthesis CL(16:1(9Z)/18:0/18:1(9Z)/18:0) (SMP0077815); Cardiolipin Biosynthesis CL(16:1(9Z)/18:0/18:1(9Z)/18:1(11Z)) (SMP0077816); Cardiolipin Biosynthesis CL(16:1(9Z)/18:0/18:1(9Z)/18:1(9Z)) (SMP0077817); Cardiolipin Biosynthesis CL(16:1(9Z)/18:0/18:2(9Z,12Z)/16:1(9Z)) (SMP0077818); Cardiolipin Biosynthesis CL(16:1(9Z)/18:0/18:2(9Z,12Z)/18:0) (SMP0077819); Cardiolipin Biosynthesis CL(16:1(9Z)/18:0/18:2(9Z,12Z)/18:2(9Z,12Z)) (SMP0077820); Cardiolipin Biosynthesis CL(16:1(9Z)/18:0/20:4(5Z,8Z,11Z,14Z)/16:1(9Z)) (SMP0077821); Cardiolipin Biosynthesis CL(16:1(9Z)/18:0/20:4(5Z,8Z,11Z,14Z)/18:0) (SMP0077822); Cardiolipin Biosynthesis CL(16:1(9Z)/18:0/20:4(5Z,8Z,11Z,14Z)/20:4(5Z,8Z,11Z,14Z)) (SMP0077823); Cardiolipin Biosynthesis CL(16:1(9Z)/18:0/22:5(4Z,7Z,10Z,13Z,16Z)/16:1(9Z)) (SMP0077824); Cardiolipin Biosynthesis CL(16:1(9Z)/18:0/22:5(4Z,7Z,10Z,13Z,16Z)/18:0) (SMP0077825); Cardiolipin Biosynthesis CL(16:1(9Z)/18:0/22:5(4Z,7Z,10Z,13Z,16Z)/22:5(4Z,7Z,10Z,13Z,16Z)) (SMP0077826); Cardiolipin Biosynthesis CL(16:1(9Z)/18:0/22:5(4Z,7Z,10Z,13Z,16Z)/22:5(7Z,10Z,13Z,16Z,19Z)) (SMP0077827); Cardiolipin Biosynthesis CL(16:1(9Z)/18:0/22:5(7Z,10Z,13Z,16Z,19Z)/16:1(9Z)) (SMP0077828); Cardiolipin Biosynthesis CL(16:1(9Z)/18:0/22:5(7Z,10Z,13Z,16Z,19Z)/18:0) (SMP0077829); Cardiolipin Biosynthesis CL(16:1(9Z)/18:0/22:5(7Z,10Z,13Z,16Z,19Z)/22:5(4Z,7Z,10Z,13Z,16Z)) (SMP0077830); Cardiolipin Biosynthesis CL(16:1(9Z)/18:0/22:5(7Z,10Z,13Z,16Z,19Z)/22:5(7Z,10Z,13Z,16Z,19Z)) (SMP0077831); Cardiolipin Biosynthesis CL(16:1(9Z)/18:0/22:6(4Z,7Z,10Z,13Z,16Z,19Z)/16:1(9Z)) (SMP0077832); Cardiolipin Biosynthesis CL(16:1(9Z)/18:0/22:6(4Z,7Z,10Z,13Z,16Z,19Z)/18:0) (SMP0077833); Cardiolipin Biosynthesis CL(16:1(9Z)/18:0/22:6(4Z,7Z,10Z,13Z,16Z,19Z)/22:6(4Z,7Z,10Z,13Z,16Z,19Z)) (SMP0077834); Cardiolipin Biosynthesis CL(16:1(9Z)/18:1(11Z)/16:1(9Z)/18:1(11Z)) (SMP0077835); Cardiolipin Biosynthesis CL(16:1(9Z)/18:1(11Z)/16:1(9Z)/18:1(9Z)) (SMP0077836); Cardiolipin Biosynthesis CL(16:1(9Z)/18:1(11Z)/16:1(9Z)/18:2(9Z,12Z)) (SMP0077837); Cardiolipin Biosynthesis CL(16:1(9Z)/18:1(11Z)/16:1(9Z)/20:4(5Z,8Z,11Z,14Z)) (SMP0077838); Cardiolipin Biosynthesis CL(16:1(9Z)/18:1(11Z)/16:1(9Z)/22:5(4Z,7Z,10Z,13Z,16Z)) (SMP0077839); Cardiolipin Biosynthesis CL(16:1(9Z)/18:1(11Z)/16:1(9Z)/22:5(7Z,10Z,13Z,16Z,19Z)) (SMP0077840); Cardiolipin Biosynthesis CL(16:1(9Z)/18:1(11Z)/16:1(9Z)/22:6(4Z,7Z,10Z,13Z,16Z,19Z)) (SMP0077841); Cardiolipin Biosynthesis CL(16:1(9Z)/18:1(11Z)/18:1(11Z)/16:0) (SMP0077842); Cardiolipin Biosynthesis CL(16:1(9Z)/18:1(11Z)/18:1(11Z)/16:1(9Z)) (SMP0077843); Cardiolipin Biosynthesis CL(16:1(9Z)/18:1(11Z)/18:1(11Z)/18:0) (SMP0077844); Cardiolipin Biosynthesis CL(16:1(9Z)/18:1(11Z)/18:1(11Z)/18:1(11Z)) (SMP0077845); Cardiolipin Biosynthesis CL(16:1(9Z)/18:1(11Z)/18:1(11Z)/18:1(9Z)) (SMP0077846); Cardiolipin Biosynthesis CL(16:1(9Z)/18:1(11Z)/18:1(11Z)/18:2(9Z,12Z)) (SMP0077847); Cardiolipin Biosynthesis CL(16:1(9Z)/18:1(11Z)/18:1(11Z)/20:4(5Z,8Z,11Z,14Z)) (SMP0077848); Cardiolipin Biosynthesis CL(16:1(9Z)/18:1(11Z)/18:1(11Z)/22:5(4Z,7Z,10Z,13Z,16Z)) (SMP0077849); Cardiolipin Biosynthesis CL(16:1(9Z)/18:1(11Z)/18:1(11Z)/22:5(7Z,10Z,13Z,16Z,19Z)) (SMP0077850); Cardiolipin Biosynthesis CL(16:1(9Z)/18:1(11Z)/18:1(11Z)/22:6(4Z,7Z,10Z,13Z,16Z,19Z)) (SMP0077851); Cardiolipin Biosynthesis CL(16:1(9Z)/18:1(11Z)/18:1(9Z)/16:0) (SMP0077852); Cardiolipin Biosynthesis CL(16:1(9Z)/18:1(11Z)/18:1(9Z)/16:1(9Z)) (SMP0077853); Cardiolipin Biosynthesis CL(16:1(9Z)/18:1(11Z)/18:1(9Z)/18:0) (SMP0077854); Cardiolipin Biosynthesis CL(16:1(9Z)/18:1(11Z)/18:1(9Z)/18:1(11Z)) (SMP0077855); Cardiolipin Biosynthesis CL(16:1(9Z)/18:1(11Z)/18:1(9Z)/18:1(9Z)) (SMP0077856); Cardiolipin Biosynthesis CL(16:1(9Z)/18:1(11Z)/18:1(9Z)/18:2(9Z,12Z)) (SMP0077857); Cardiolipin Biosynthesis CL(16:1(9Z)/18:1(11Z)/18:1(9Z)/20:4(5Z,8Z,11Z,14Z)) (SMP0077858); Cardiolipin Biosynthesis CL(16:1(9Z)/18:1(11Z)/18:1(9Z)/22:5(4Z,7Z,10Z,13Z,16Z)) (SMP0077859); Cardiolipin Biosynthesis CL(16:1(9Z)/18:1(11Z)/18:1(9Z)/22:5(7Z,10Z,13Z,16Z,19Z)) (SMP0077860); Cardiolipin Biosynthesis CL(16:1(9Z)/18:1(11Z)/18:1(9Z)/22:6(4Z,7Z,10Z,13Z,16Z,19Z)) (SMP0077861); Cardiolipin Biosynthesis CL(16:1(9Z)/18:1(11Z)/18:2(9Z,12Z)/16:1(9Z)) (SMP0077862); Cardiolipin Biosynthesis CL(16:1(9Z)/18:1(11Z)/18:2(9Z,12Z)/18:1(11Z)) (SMP0077863); Cardiolipin Biosynthesis CL(16:1(9Z)/18:1(11Z)/18:2(9Z,12Z)/18:1(9Z)) (SMP0077864); Cardiolipin Biosynthesis CL(16:1(9Z)/18:1(11Z)/18:2(9Z,12Z)/18:2(9Z,12Z)) (SMP0077865); Cardiolipin Biosynthesis CL(16:1(9Z)/18:1(11Z)/20:4(5Z,8Z,11Z,14Z)/16:1(9Z)) (SMP0077866); Cardiolipin Biosynthesis CL(16:1(9Z)/18:1(11Z)/20:4(5Z,8Z,11Z,14Z)/18:1(11Z)) (SMP0077867); Cardiolipin Biosynthesis CL(16:1(9Z)/18:1(11Z)/20:4(5Z,8Z,11Z,14Z)/18:1(9Z)) (SMP0077868); Cardiolipin Biosynthesis CL(16:1(9Z)/18:1(11Z)/20:4(5Z,8Z,11Z,14Z)/20:4(5Z,8Z,11Z,14Z)) (SMP0077869); Cardiolipin Biosynthesis CL(16:1(9Z)/18:1(11Z)/22:5(4Z,7Z,10Z,13Z,16Z)/16:1(9Z)) (SMP0077870); Cardiolipin Biosynthesis CL(16:1(9Z)/18:1(11Z)/22:5(4Z,7Z,10Z,13Z,16Z)/18:1(11Z)) (SMP0077871); Cardiolipin Biosynthesis CL(16:1(9Z)/18:1(11Z)/22:5(4Z,7Z,10Z,13Z,16Z)/18:1(9Z)) (SMP0077872); Cardiolipin Biosynthesis CL(16:1(9Z)/18:1(11Z)/22:5(4Z,7Z,10Z,13Z,16Z)/22:5(4Z,7Z,10Z,13Z,16Z)) (SMP0077873); Cardiolipin Biosynthesis CL(16:1(9Z)/18:1(11Z)/22:5(4Z,7Z,10Z,13Z,16Z)/22:5(7Z,10Z,13Z,16Z,19Z)) (SMP0077874); Cardiolipin Biosynthesis CL(16:1(9Z)/18:1(11Z)/22:5(7Z,10Z,13Z,16Z,19Z)/16:1(9Z)) (SMP0077875); Cardiolipin Biosynthesis CL(16:1(9Z)/18:1(11Z)/22:5(7Z,10Z,13Z,16Z,19Z)/18:1(11Z)) (SMP0077876); Cardiolipin Biosynthesis CL(16:1(9Z)/18:1(11Z)/22:5(7Z,10Z,13Z,16Z,19Z)/18:1(9Z)) (SMP0077877); Cardiolipin Biosynthesis CL(16:1(9Z)/18:1(11Z)/22:5(7Z,10Z,13Z,16Z,19Z)/22:5(4Z,7Z,10Z,13Z,16Z)) (SMP0077878); Cardiolipin Biosynthesis CL(16:1(9Z)/18:1(11Z)/22:5(7Z,10Z,13Z,16Z,19Z)/22:5(7Z,10Z,13Z,16Z,19Z)) (SMP0077879); Cardiolipin Biosynthesis CL(16:1(9Z)/18:1(11Z)/22:6(4Z,7Z,10Z,13Z,16Z,19Z)/16:1(9Z)) (SMP0077880); Cardiolipin Biosynthesis CL(16:1(9Z)/18:1(11Z)/22:6(4Z,7Z,10Z,13Z,16Z,19Z)/18:1(11Z)) (SMP0077881); Cardiolipin Biosynthesis CL(16:1(9Z)/18:1(11Z)/22:6(4Z,7Z,10Z,13Z,16Z,19Z)/18:1(9Z)) (SMP0077882); Cardiolipin Biosynthesis CL(16:1(9Z)/18:1(11Z)/22:6(4Z,7Z,10Z,13Z,16Z,19Z)/22:6(4Z,7Z,10Z,13Z,16Z,19Z)) (SMP0077883); Cardiolipin Biosynthesis CL(16:1(9Z)/18:1(9Z)/16:1(9Z)/18:1(9Z)) (SMP0077884); Cardiolipin Biosynthesis CL(16:1(9Z)/18:1(9Z)/16:1(9Z)/18:2(9Z,12Z)) (SMP0077885); Cardiolipin Biosynthesis CL(16:1(9Z)/18:1(9Z)/16:1(9Z)/20:4(5Z,8Z,11Z,14Z)) (SMP0077886); Cardiolipin Biosynthesis CL(16:1(9Z)/18:1(9Z)/16:1(9Z)/22:5(4Z,7Z,10Z,13Z,16Z)) (SMP0077887); Cardiolipin Biosynthesis CL(16:1(9Z)/18:1(9Z)/16:1(9Z)/22:5(7Z,10Z,13Z,16Z,19Z)) (SMP0077888); Cardiolipin Biosynthesis CL(16:1(9Z)/18:1(9Z)/16:1(9Z)/22:6(4Z,7Z,10Z,13Z,16Z,19Z)) (SMP0077889); Cardiolipin Biosynthesis CL(16:1(9Z)/18:1(9Z)/18:1(11Z)/16:0) (SMP0077890); Cardiolipin Biosynthesis CL(16:1(9Z)/18:1(9Z)/18:1(11Z)/16:1(9Z)) (SMP0077891); Cardiolipin Biosynthesis CL(16:1(9Z)/18:1(9Z)/18:1(11Z)/18:0) (SMP0077892); Cardiolipin Biosynthesis CL(16:1(9Z)/18:1(9Z)/18:1(11Z)/18:1(11Z)) (SMP0077893); Cardiolipin Biosynthesis CL(16:1(9Z)/18:1(9Z)/18:1(11Z)/18:1(9Z)) (SMP0077894); Cardiolipin Biosynthesis CL(16:1(9Z)/18:1(9Z)/18:1(11Z)/18:2(9Z,12Z)) (SMP0077895); Cardiolipin Biosynthesis CL(16:1(9Z)/18:1(9Z)/18:1(11Z)/20:4(5Z,8Z,11Z,14Z)) (SMP0077896); Cardiolipin Biosynthesis CL(16:1(9Z)/18:1(9Z)/18:1(11Z)/22:5(4Z,7Z,10Z,13Z,16Z)) (SMP0077897); Cardiolipin Biosynthesis CL(16:1(9Z)/18:1(9Z)/18:1(11Z)/22:5(7Z,10Z,13Z,16Z,19Z)) (SMP0077898); Cardiolipin Biosynthesis CL(16:1(9Z)/18:1(9Z)/18:1(11Z)/22:6(4Z,7Z,10Z,13Z,16Z,19Z)) (SMP0077899); Cardiolipin Biosynthesis CL(16:1(9Z)/18:1(9Z)/18:1(9Z)/16:0) (SMP0077900); Cardiolipin Biosynthesis CL(16:1(9Z)/18:1(9Z)/18:1(9Z)/16:1(9Z)) (SMP0077901); Cardiolipin Biosynthesis CL(16:1(9Z)/18:1(9Z)/18:1(9Z)/18:0) (SMP0077902); Cardiolipin Biosynthesis CL(16:1(9Z)/18:1(9Z)/18:1(9Z)/18:1(11Z)) (SMP0077903); Cardiolipin Biosynthesis CL(16:1(9Z)/18:1(9Z)/18:1(9Z)/18:1(9Z)) (SMP0077904); Cardiolipin Biosynthesis CL(16:1(9Z)/18:1(9Z)/18:1(9Z)/18:2(9Z,12Z)) (SMP0077905); Cardiolipin Biosynthesis CL(16:1(9Z)/18:1(9Z)/18:1(9Z)/20:4(5Z,8Z,11Z,14Z)) (SMP0077906); Cardiolipin Biosynthesis CL(16:1(9Z)/18:1(9Z)/18:1(9Z)/22:5(4Z,7Z,10Z,13Z,16Z)) (SMP0077907); Cardiolipin Biosynthesis CL(16:1(9Z)/18:1(9Z)/18:1(9Z)/22:5(7Z,10Z,13Z,16Z,19Z)) (SMP0077908); Cardiolipin Biosynthesis CL(16:1(9Z)/18:1(9Z)/18:1(9Z)/22:6(4Z,7Z,10Z,13Z,16Z,19Z)) (SMP0077909); Cardiolipin Biosynthesis CL(16:1(9Z)/18:1(9Z)/18:2(9Z,12Z)/16:1(9Z)) (SMP0077910); Cardiolipin Biosynthesis CL(16:1(9Z)/18:1(9Z)/18:2(9Z,12Z)/18:1(11Z)) (SMP0077911)